Organism: Brucella canis (strain ATCC 23365 / NCTC 10854 / RM-666)

Member: Thiazole synthase, gene thiG (BCAN_A0217), UniProt A9M7F3, EC 2.8.1.10
  [ThiS sulfur-carrier protein]-C-terminal-Gly-aminoethanethioate + 2-iminoacetate + 1-deoxy-D-xylulose 5-phosphate = [ThiS sulfur-carrier protein]-C-terminal Gly-Gly + 2-[(2R,5Z)-2-carboxy-4-methylthiazol-5(2H)-ylidene]ethyl phosphate + 2 H2O + H(+) [RHEA:26297]
  Location: Cytoplasm
  Function: Catalyzes the rearrangement of 1-deoxy-D-xylulose 5-phosphate (DXP) to produce the thiazole phosphate moiety of thiamine. Sulfur is provided by the thiocarboxylate moiety of the carrier protein ThiS. In vitro, sulfur can be provided by H(2)S.
  Evidence for the pathway: by sequence model

Pathway: thiamine diphosphate biosynthesis (cofactor biosynthesis) in Brucella canis (strain ATCC 23365 / NCTC 10854 / RM-666).
